MNXR114027: geranylgeranyl-diphosphate:homogentisate geranylgeranyltransferase

Reaction: diphosphate (MNXM11) + CO2 (MNXM13) + 6-geranylgeranyl-2-methylbenzene-1,4-diol (MNXM35262) = H(+) (MNXM1) + homogentisate (MNXM345) + (2E,6E,10E)-geranylgeranyl diphosphate (MNXM728266)
Mass and charge balanced.
Compounds:
- diphosphate (MNXM11; chebi:33019), HO7P2, charge -3, SMILES [H]OP(=O)([O-])OP(=O)([O-])[O-]
- CO2 (MNXM13; chebi:16526), CO2, charge 0, SMILES O=C=O
- 6-geranylgeranyl-2-methylbenzene-1,4-diol (MNXM35262; chebi:75411), C27H40O2, charge 0, SMILES CC(C)=CCC/C(C)=C/CC/C(C)=C/CC/C(C)=C/CC1=CC(O)=CC(C)=C1O
- H(+) (MNXM1; mnx:PROTON), H, charge 1, SMILES [H+]
- homogentisate (MNXM345; chebi:16169), C8H7O4, charge -1, SMILES O=C([O-])CC1=CC(O)=CC=C1O
- (2E,6E,10E)-geranylgeranyl diphosphate (MNXM728266; chebi:58756), C20H33O7P2, charge -3, SMILES CC(C)=CCC/C(C)=C/CC/C(C)=C/CC/C(C)=C/COP(=O)([O-])OP(=O)([O-])[O-]
EC numbers: 2.5.1.116 (homogentisate geranylgeranyltransferase)

The same reaction in each source database:
- KEGG R10708 (geranylgeranyl-diphosphate:homogentisate geranylgeranyltransferase): Geranylgeranyl diphosphate + Homogentisate <=> Diphosphate + 6-Geranylgeranyl-2-methylbenzene-1,4-diol + CO2
- MetaCyc RXN-14929: geranylgeranyl diphosphate + homogentisate + H+ => diphosphate + 2-methyl-6-geranylgeranyl-1,4-benzoquinol + CO2
- Rhea 38003: homogentisate + (2E,6E,10E)-geranylgeranyl diphosphate + H(+) = 6-geranylgeranyl-2-methylbenzene-1,4-diol + CO2 + diphosphate
- ModelSEED rxn40446 (geranylgeranyl-diphosphate:homogentisate geranylgeranyltransferase): Geranylgeranyl diphosphate + Homogentisate = CO2 + PPi + 2-methyl-6-geranylgeranyl-1,4-benzoquinol
